Index and biological spectrum of human DNase I hypersensitive sites
Index and biological spectrum of human DNase I hypersensitive sites. Wouter Meuleman, et al. Nature. 2020;584(7820):244-251. PMC7422677, F8

a–c, Two-dimensional projection coordinates generated using t-SNE on all genes significantly associated with a DHS component and shown selectively for subsets of gene categories, namely transcription factors (TFs; diamonds: ZNF TF genes) (a), lincRNA genes (b) and pseudo-genes (c). Indicated are the number of labelled genes in each combination of gene category and DHS component. Examples of labelled genes are shown as follows. a, Regulatory landscape of ZNF331; a poorly annotated zinc-finger (ZNF) TF gene (lymphoid and placental components). b, Regulatory landscape of BANCR; a long intergenic non-coding RNA (lincRNA) gene, recently associated with cardiomyocyte migration. c, Regulatory landscape of the pseudo-gene IGHGP (lymphoid component). d, DHS component labelling of MSigDB canonical pathways, through the regulatory landscapes of constituent genes. Shown are pathways with a significant association (5% FDR) and an observed/expected ratio of at least 2. The most strongly associated components are indicated for each pathway, with their source databases. e, Examples of three component-associated pathways from the KEGG database, with genes coloured according to their majority component.

Text mining of the figure suggests these Homo sapiens genes: ZNF331, FYN, LCK, TH, BANCR, FAS, IGHGP, STAT4, IL2, ALK, NHS, AN
